mirlet7a-3 (ZFIN:ZDB-MIRNAG-041217-26)
GO-CAM causal activity model. Organism: Danio rerio.

Annotated activities:
- mirlet7a-3 acts causally upstream of or within miRNA-mediated post-transcriptional gene silencing [author statement without traceable support: PMID 12624257]
- mirlet7a-3 has no recorded molecular function [no data found: GO_REF:0000015]
Other statements:
- mirlet7a-3 has no recorded location [no data found: GO_REF:0000015]